lactate fermentation to acetate, CO2 and hydrogen (Desulfovibrionales)

Organisms with evidence: Saccharomyces cerevisiae, Sulfurisphaera tokodaii str. 7, Methanothermobacter thermautotrophicus str. Delta H, Thermotoga maritima, Trichomonas vaginalis, Clostridium acetobutylicum, Hydrogenobacter thermophilus, Pyrococcus furiosus, Methanococcus maripaludis, Chlamydomonas reinhardtii, Fructilactobacillus sanfranciscensis, Escherichia coli str. K-12 substr. MG1655, Mycoplasmoides pneumoniae M129, Paracoccus denitrificans, Roseovarius nubinhibens ISM, Salmonella enterica subsp. enterica serovar Typhimurium str. LT2, Clostridium kluyveri, Methanosarcina thermophila, Acetoanaerobium sticklandii, Clostridium acetobutylicum ATCC 824
Source: MetaCyc
The source copy stores no step order; order and directions below are inferred from shared metabolites.

Reactions in order:
1. (R)-lactate + 2 oxidized cytochrome c-553 => pyruvate + 2 reduced cytochrome c-553 + 2 H+ (EC 1.1.2.5; 1.1.2.5-RXN)
   enzyme: D-lactate dehydrogenase, gene not recorded
2. (S)-lactate + 2 oxidized c-type cytochrome => pyruvate + 2 reduced c-type cytochrome + 2 H+ (EC 1.1.2.3; L-LACTATE-DEHYDROGENASE-CYTOCHROME-RXN)
   enzyme: L-lactate dehydrogenase [Saccharomyces cerevisiae], encoded by CYB2 (YML054C); inhibited by (S)-malate (allosteric), oxalate (allosteric), (R)-glycerate (allosteric), 3-phenyl-2-oxopropanoate (allosteric), oxygen (allosteric)
3. pyruvate + coenzyme A + 2 oxidized ferredoxin [iron-sulfur] cluster <=> acetyl-CoA + CO2 + 2 reduced ferredoxin [iron-sulfur] cluster + H+ (EC 1.2.7.1; PYRUFLAVREDUCT-RXN)
   enzyme: pyruvate:ferredoxin oxidoreductase [Sulfolobus tokodaii], encoded by ST2300 (P72578); cofactors: a [4Fe-4S] iron-sulfur cluster, thiamine diphosphate, Mg2+
   enzyme: pyruvate synthase [Methanothermobacter thermautotrophicus], encoded by porA (MTH_1739) + porB (MTH_1738) + porC (MTH_1740) + porD (MTH_1740.1); cofactors: a [4Fe-4S] iron-sulfur cluster
   enzyme: pyruvate:ferredoxin oxidoreductase, gene not recorded; cofactors: thiamine diphosphate
   enzyme: pyruvate synthase, gene not recorded
   enzyme: pyruvate:ferredoxin oxidoreductase, gene not recorded (protein α subunit + β subunit); cofactors: a [4Fe-4S] iron-sulfur cluster, thiamine diphosphate; inhibited by coenzyme A (competitive)
   enzyme: pyruvate-ferredoxin oxidoreductase, gene not recorded
   enzyme: pyruvate:ferredoxin oxidoreductase [Thermotoga maritima], encoded by porA (TM_0017) + porB (TM_0018) + porC (TM_0015) + porD (TM_0016); cofactors: a [2Fe-2S] iron-sulfur cluster, a [4Fe-4S] iron-sulfur cluster, thiamine diphosphate; inhibited by nitrite
   enzyme: pyruvate:ferredoxin oxidoreductase [Trichomonas vaginalis], encoded by pfoA (Q27088); cofactors: a [4Fe-4S] iron-sulfur cluster, thiamine diphosphate; inhibited by acetyl-CoA (competitive)
   enzyme: pyruvate synthase [Clostridium acetobutylicum], encoded by pfoA (Q97GY6); cofactors: thiamine diphosphate; inhibited by coenzyme A
   enzyme: pyruvate-ferredoxin oxidoreductase, gene not recorded (protein pyruvate-ferredoxin oxidoreductase subunit); cofactors: thiamine, an iron-sulfur cluster
   enzyme: pyruvate:ferredoxin oxidoreductase [Hydrogenobacter thermophilus], encoded by porA (Q9LBF9) + porB (Q9LBF8) + porG (Q9LBF7) + porD (Q9LBG0)
   enzyme: pyruvate ferredoxin oxidoreductase, gene not recorded (protein pyruvate ferredoxin oxidoreductase α subunit + pyruvate ferredoxin oxidoreductase β subunit + pyruvate ferredoxin oxidoreductase δ subunit + pyruvate ferredoxin oxidoreductase γ subunit)
   enzyme: pyruvate:ferredoxin oxidoreductase, gene not recorded
   enzyme: pyruvate synthase [Pyrococcus furiosus], encoded by porG, porD, porB, porA
   enzyme: pyruvate synthase [Hydrogenobacter thermophilus], encoded by porE
   enzyme: pyruvate synthase [Methanococcus maripaludis], encoded by porD, porC, porB, porA
   enzyme: pyruvate synthase [Chlamydomonas reinhardtii], encoded by PFR1
   follows step 1
4. phosphate + acetyl-CoA <=> acetyl phosphate + coenzyme A (EC 2.3.1.8; PHOSACETYLTRANS-RXN)
   enzyme: phosphotransacetylase [Lactobacillus sanfranciscensis], encoded by pta (Q9F1X6)
   enzyme: phosphotransacetylase [Clostridium acetobutylicum], encoded by pta (CA_C1742); activated by K+, ammonium; inhibited by Na+
   enzyme: phosphate acetyltransferase [Escherichia coli], encoded by pta (b2297); activated by phosphoenolpyruvate, pyruvate; inhibited by NADH (noncompetitive), pyruvate, NADPH (noncompetitive), phosphoenolpyruvate, ATP (noncompetitive), ADP (noncompetitive); located in cytosol
   enzyme: phosphotransacetylase, gene not recorded; cofactors: K+; inhibited by phosphate, Na+, sulfate, arsenate
   enzyme: phosphate acetyltransferase [Mycoplasma pneumoniae], encoded by pta (MPN_428); located in cytosol
   enzyme: phosphotransacetylase, gene not recorded
   enzyme: phosphate acetyltransferase [Paracoccus denitrificans], encoded by pta (P39197)
   enzyme: phosphate acetyltransferase, gene not recorded
   enzyme: phosphate acetyltransferase [Roseovarius nubinhibens], encoded by pta (A3SR26)
   enzyme: phosphate acetyltransferase [Escherichia coli], encoded by eutD (b2458); activated by pyruvate; located in cytosol
   enzyme: phosphate acetyltransferase [Chlamydomonas reinhardtii], encoded by PAT2 (A8IZZ9); located in chloroplast
   enzyme: phosphate acetyltransferase [Thermotoga maritima], encoded by pta (TM_1130); activated by Mg2+, ammonium chloride; inhibited by ammonium sulfate; located in cytosol
   enzyme: phosphate acetyltransferase [Salmonella enterica], encoded by pduL (STM2047)
   enzyme: phosphate acetyltransferase [Clostridium kluyveri], encoded by pta (A5N801)
   enzyme: phosphate acetyltransferase [Methanosarcina thermophila], encoded by pta; located in plasma membrane
5. ADP + acetyl phosphate <=> ATP + acetate (EC 2.7.2.15, 2.7.2.1; ACETATEKIN-RXN)
   enzyme: acetate kinase [Salmonella enterica], encoded by eutP (STM2469), eutQ (STM2468)
   enzyme: acetate kinase, gene not recorded
   enzyme: acetate kinase [[Clostridium] sticklandii], encoded by ackA (E3PRH0)
   enzyme: acetate kinase [Escherichia coli], encoded by purT (b1849); located in cytosol
   enzyme: acetate kinase [Thermotoga maritima], encoded by ackA (TM_0274); cofactors: Mn2+; located in cytosol
   enzyme: acetate kinase [Clostridium acetobutylicum], encoded by ackA (CA_C1743); cofactors: Mn2+; inhibited by p-hydroxymercuribenzoate, Hg2+
   enzyme: acetate kinase, gene not recorded (protein Ack); cofactors: Mg2+; inhibited by phenylglyoxal, diethylpyrocarbonate
   enzyme: acetate kinase, gene not recorded; activated by Mg2+ (allosteric)
   enzyme: acetate kinase [Escherichia coli], encoded by ackA (b2296); cofactors: Mg2+; inhibited by p-chloromercuribenzoate; located in cytosol
   enzyme: acetate kinase [Chlamydomonas reinhardtii], encoded by ACK1 (A8J000); located in chloroplast
   enzyme: acetate kinase [Clostridium kluyveri], encoded by ackA (CKL_1391)
   enzyme: acetate kinase [Mycoplasma pneumoniae], encoded by ackA (MPN_533); located in cytosol
   enzyme: acetate kinase [Methanosarcina thermophila], encoded by ack
6. 2 oxidized type I cytochrome c3 + formate <=> 2 reduced type I cytochrome c3 + CO2 + H+ (EC 1.17.2.3; RXN-23215)
   enzyme: formate dehydrogenase (cytochrome-c-553), gene not recorded
7. 2 oxidized type I cytochrome c3 + H2 <=> 2 reduced type I cytochrome c3 + 2 H+ (EC 1.12.2.1; CYTOCHROME-C3-HYDROGENASE-RXN)
   enzyme: periplasmic [NiFe] hydrogenase 1, gene not recorded
8. a reduced ferredoxin [iron-sulfur] cluster + an oxidized type I cytochrome c3 => a reduced type I cytochrome c3 + an oxidized ferredoxin [iron-sulfur] cluster (RXN-23216)
   no enzyme is linked to this step in the database

Genes (20): CYB2, ST2300, porA, porB, porC, porD, pfoA, porG, porE, PFR1, pta, eutD, PAT2, pduL, eutP, ackA, purT, ACK1, eutQ, ack

Identifier: PWY-8377
Pathway class: Fermentation to Propanoate
Expected taxonomic range: Desulfovibrionales
